Automatic matches of the figure's words to Homo sapiens gene names (unchecked): CGAS, TBK1, IRF3, TNF

Caption: Schematic of the cGAS-STING pathway and its physiological roles. Cytoplasmic DNA from various sources, including mitochondrial DNA, micronuclei, self DNA, viral DNA, bacterial DNA, and cellular debris, is sensed by cGAS. This interaction leads to the production of cGAMP, which activates the STING receptor. Subsequently, STING initiates a signaling cascade involving TBK1, leading to the phosphorylation of IRF3 and NF-κB. These events culminate in the transcriptional activation of type I interferons (IFNs), TNF-α, and IL-6. Additionally, the pathway intersects with cellular stress responses, such as ER stress and viral liposomes, influencing autophagy, apoptosis, and necrosis. This intricate network highlights the critical role of the cGAS-STING pathway in antiviral immunity and cellular homeostasis
Paper: Crosstalk Between Cell Death and the cGAS-STING Pathway in Sepsis-Associated Acute Lung Injury. Xuelin Li, et al. J Inflamm Res. 2025;18(NA). PMC12484108, F1
Pathway figure: The cGAS-STING pathway and its physiological roles
